Fatty acid metabolism in pluripotency regulation
Cellular metabolism and homeostasis in pluripotency regulation. Kun Liu, et al. Protein Cell. 2020 Sep;11(9):630-640. PMC7452966, F2

Fatty acid metabolism in pluripotency regulation. Appropriate cellular levels of lipids safeguard pluripotency. (A) De novo synthesis of fatty acids, initiated by the enzyme acetyl-Coenzyme A carboxylase alpha (ACC1), promotes pluripotency maintenance and acquisition by enhancing mitochondrial fission. This conserved pathway is antagonized by ubiquitin-proteasome mediated degradation of the acetylated mitochondrial fission mediator FIS1. (B) In human PSCs, exogenous lipid deficiency induces intracellular lipogenesis which ultimately inhibits endogenous ERK and promotes pluripotency

Possible Homo sapiens genes, matched automatically to the figure's text: FIS1, ADCY2, ADCY3, ADCY5, ADCY6, ADCY8, ADCY9, ADCY10, ADCY4, ADCY1, ADCY7, MAPK3, MAPK1, MAPK14, MAPK8, MAPK11, MAPK13, MAPK12, MAPK9, MAPK10
